Reaction: NAD+ + (R)-1,2,6-Hexanetriol <-> Unknown + NADH + H+ (SABIO-RK)

Ovis aries: L-iditol 2-dehydrogenase (EC 1.1.1.14), SORD (P07846). Source: Substrate specificity of sheep liver sorbitol dehydrogenase (PMID 9461546).
  (R)-1,2,6-Hexanetriol + NAD+ => H+ + NADH + Unknown; tissue liver; pH 7.4, 23.5 °C; kcat/Km((R)-1,2,6-Hexanetriol) 8.8e+04 M^-1 s^-1, concentration((R)-1,2,6-Hexanetriol) 0.002 to 0.05 M, kcat 0.88 s^-1, concentration(NAD+) 0.001 M, Km((R)-1,2,6-Hexanetriol) 0.01 M
  (R)-1,2,6-Hexanetriol + NAD+ => Unknown + H+ + NADH; tissue liver; pH 9.9, 23.5 °C; concentration(NAD+) 0.001 M, concentration((R)-1,2,6-Hexanetriol) 0.0015 to 0.0375 M, kcat/Km((R)-1,2,6-Hexanetriol) 5.73e+05 M^-1 s^-1, kcat 4.3 s^-1, Km((R)-1,2,6-Hexanetriol) 0.0075 M